EC 1.14.11.2: procollagen-proline 4-dioxygenase (BRENDA) (part 1 of 10)
Reaction: Procollagen L-proline + 2-oxoglutarate + O2 = procollagen trans-4-hydroxy-L-proline + succinate + CO2
Class: Oxidoreductases > Acting on paired donors, with incorporation or reduction of molecular oxygen > With 2-oxoglutarate as one donor, and incorporation of one atom of oxygen into each donor
Synonyms: A085R, alpha (I) subunit, anthrax-P4H, AT-P4H-1, At-P4H-2, BaP4H, C-P4H, C-P4H alpha subunit (III), C-P4H alpha(I), C-P4H alpha(III), CePHY-1/PHY-2/PDI2, collagen proline hydroxylase, collagen prolyl 4-hydroxylase, collagen prolyl 4-hydroxylase (type-II), collagen prolyl 4-hydroxylase 1, collagen prolyl-4-hydroxylase, collagen prolyl-4-hydroxylase alpha subunit 2, CP4H, CP4H1, CrP4H-1, DmP4H, egg-laying abnormal-9 prolyl hydroxylase, Egl nine homolog, EGLN, EGLN prolyl hydroxylase, EGLN3, EGLN3 hydroxylase, GBAA_4459, HIF prolyl hydroxylase, HIF prolyl-4-hydroxylase, HIF-1alpha-specific prolyl-hydroxylase, HIF-P4H-1, HIF-P4H-2, HIF-P4H-3, HPH, HPH-2, HuPH4-I, HuPH4-II, hydroxylase, collagen proline, hypoxia inducible factor prolyl-4-hydroxylase domain-containing protein, hypoxia inducible factor-prolyl hydroxylase, hypoxia-inducible factor -1alpha-type prolyl 4-hydroxylase, hypoxia-inducible factor prolyl hydroxylase, hypoxia-inducible factor-1alpha-prolyl-hydroxylase 2, More, NtP4H1.1, P4H, P4H alpha1, P4H-1, P4H1, P4ha1, P4ha2, P4Halpha(I), P4Halpha(II), P4Halpha(III), P4Halpha1, PBCV-1 P4H, peptidyl proline hydroxylase, PH, PHD, PHD-1, PHD1, PHD2, PHD3, procollagen prolyl 4-hydroxylase, procollagen-proline dioxygenase, proline 4-hydroxylase, proline hydroxylase, proline protocollagen hydroxylase, proline, 2-oxoglutarate dioxygenase, proline,2-oxoglutarate 4-dioxygenase, prolyl 4-hydroxylase, prolyl 4-hydroxylase A085R, prolyl hydroxylase, prolyl hydroxylase domain 1, prolyl hydroxylase domain containing protein, prolyl hydroxylase domain enzyme, prolyl hydroxylase domain protein 2, prolyl hydroxylase-1, prolyl hydroxylase-3, prolyl-4-hydroxylase, prolyl-4-hydroxylase alpha I, prolyl-4-hydroxylase alpha II, prolyl-4-hydroxylase alpha subunit 2, prolyl-4-hydroxylase alpha1, prolyl-4-hydroxylase-alpha1, prolyl-4-hydroxylases, prolyl-glycyl-peptide, 2-oxoglutarate:oxygen oxidoreductase, 4-hydroxylating, prolyl4-hydroxylase, prolylprotocollagen dioxygenase, prolylprotocollagen hydroxylase, protocollagen hydroxylase, protocollagen proline 4-hydroxylase, protocollagen proline dioxygenase, protocollagen proline hydroxylase, protocollagen prolyl hydroxylase, PSB-II, Skp1 prolyl hydroxylase, type I C-P4H, type I proly 4-hydroxylase, type I proyl 4-hydroxylase, type II proyl 4-hydroxylase
KEGG pathways: Arginine and proline metabolism
MetaCyc pathways: procollagen hydroxylation and glycosylation

Protein in Homo sapiens: studied in [Pihlajaniemi 1987, Kivirikko 1980, Kivirikko 1982, Guzman 1992, Kivirikko 1989, Gunzler 1988a, Gunzler 1988b, Gunzler 1987, Kivirikko 1987, Kuutti 1975, Helaakoski 1989, Lamberg 1995, Helaakoski 1995, Mazzorana 1996, Annunen 1998, Annunen 1999, Franklin 2001, ekkala 2003, Nissi 2004, Hieta 2003, Kersteen 2004, Li 2005, Tian 2006, Cervera 2006, Callapina 2005]; studied in [Chen 2006, Neubauer 2007, Neubauer 2005, Choi 2005, Cummins 2006, McDonough 2006, Koivunen 2007, Gorres 2009a, Stein 2009, Gorres 2009b, Xue 2010, Vogel 2010, Tennant 2010, Spinella 2010, Pektas 2013, Yum 2011, Vasta 2013, Song 2013, Duran 2013, Vasta 2018]; P4HA2 (O15460) [Annunen 1997, Xiong 2014]; EGLN2 (Q96KS0), EGLN3 (Q9H6Z9) [Tuckerman 2004]; EGLN2 (Q96KS0), EGLN1 (Q9GZT9), EGLN3 (Q9H6Z9) [Hirsila 2003]; P4HA3 (Q7Z4N8) [Kukkola 2003]; P4HA2 (O15460), P4HA1 (P13674) (P4HA2 (O15460): alpha-subunit; P4HA1 (P13674): alpha-subunit) [Myllyharju 2003]; Chinese patients with hereditary gingival fibromatosis [Meng 2007]; EGLN2 (Q96KS0), EGLN1 (Q9GZT9), EGLN3 (Q9H6Z9) (EGLN2 (Q96KS0): isoform EGLN2; EGLN1 (Q9GZT9): isoform EGLN1; EGLN3 (Q9H6Z9): isoform EGLN3) [Villar 2007]; isoform P4H [Gorres 2008]; prolyl-4-hydroxylase alpha 1 [Zhang 2008]; isozymes P4H-I, P4H-II and P4H-III, or P4H-1, P4H-2 and P4H-3 [Myllyharju 2008]; three isoforms I, II, III of the alpha-subunit [Qi 2008]; sveral isozymes [Chowdhury 2009]; P4HA1 (P13674) [Liu 2015, Timmins 2017]; P4HA2 (O15460), P4HA1 (P13674), P4HA3 (Q7Z4N8) (P4HA2 (O15460): O15460: prolyl 4-hydroxylase subunit alpha-2 (P4HA2); P4HA1 (P13674): P13674: prolyl 4-hydroxylase subunit alpha-1 (P4HA1); P4HA3 (Q7Z4N8): Q7Z4N8: prolyl 4-hydroxylase subunit alpha-3 (P4HA3)) [Shi 2021]; P4HA1 (P13674) (P4H alpha 1 subunit) [Vasta 2017, Xiong 2018]; P4HA2 (O15460) (prolyl 4-hydroxylase subunit alpha-2 (PSB-II)) [Murthy 2018]
Reaction and mechanism in Homo sapiens: procollagen L-proline + 2-oxoglutarate + O2 = procollagen trans-4-hydroxy-L-proline + succinate + CO2 (mechanism) [Kivirikko 1980]; procollagen L-proline + 2-oxoglutarate + O2 = procollagen trans-4-hydroxy-L-proline + succinate + CO2 (reaction mechanism involving ascorbate, which not required for the hydroxylation reaction part, but for the uncoupled cedarboxylation, overview) [Myllyharju 2008]; procollagen L-proline + 2-oxoglutarate + O2 = procollagen trans-4-hydroxy-L-proline + succinate + CO2 (reaction mechanism with Fe2+ bound in the active site by a 2-His-1-Asp motif, overview) [Gorres 2009b]; procollagen L-proline + 2-oxoglutarate + O2 = procollagen trans-4-hydroxy-L-proline + succinate + CO2 (active site structure and action mode, overview) [Chowdhury 2009]
Natural substrates and products in Homo sapiens: procollagen L-proline + 2-oxoglutarate + O2 -> procollagen trans-4-hydroxy-L-proline + succinate + CO2 (key enzyme in collagen biosynthesis, catalyzes the conversion of selected prolyl residues to trans-hydroxyproline in nascent or completed pro-alpha chains of procollagen) [Guzman 1992]; procollagen L-proline + 2-oxoglutarate + O2 -> procollagen trans-4-hydroxy-L-proline + succinate + CO2 (the biological substrate for the enzyme is a proline residue in an appropriate sequence of a growing or newly synthesized polypeptide chain) [Kivirikko 1989]; procollagen L-proline + 2-oxoglutarate + O2 -> procollagen trans-4-hydroxy-L-proline + succinate + CO2 [ekkala 2003, Nissi 2004, Hieta 2003, Kukkola 2003, Myllyharju 2003, Kersteen 2004, Myllyharju 2008, Xue 2010, Tennant 2010, Xiong 2014, Shi 2021, Vasta 2017, Vasta 2018, Xiong 2018, Murthy 2018]; hypoxia-inducible factor L-proline + 2-oxoglutarate + O2 -> hypoxia inducible factor trans-4-hydroxy-L-proline + succinate + CO2 [Tuckerman 2004, Hirsila 2003, McDonough 2006]; procollagen L-proline + 2-oxoglutarate + O2 -> procollagen trans-(2S,4R)-4-hydroxy-L-proline + succinate + CO2 [Gorres 2009a]; hypoxia-inducible transcription factor + 2-oxoglutarate + O2 -> hypoxia-inducible transcription factor trans-4-hydroxy-L-proline + succinate + CO2 (i.e. HIF, an alphabetaheterodimer, in which the stability of the alpha-subunti is regulated in an oxygen-dependent manner. Hydroxylation of one or two critical proline residues in the oxygen-dependent degradation domain leads to proteasomal degradation of the protein under normic conditions, while under hypoxic conditions the oxygen-requiring hydroxylation is inhibited and HIF-alpha escapes degradation and dimerizes with HIF-beta, overview) [Myllyharju 2008]; Argonaute 2 + 2-oxoglutarate + O2 -> 4-hydroxyproline-Argonaute 2 + succinate + CO2 (regulation of Ago 2 protein activity via substrate protein stability involving Ago Pro700 residue, the Ago protein mutant P700A is destabilized, overview) [Qi 2008]; procollagen L-proline + 2-oxoglutarate + O2 -> procollagen trans-4-hydroxy-L-proline + succinate + CO2 (P4H catalyzes the post-translational hydroxylation of proline residues in protocollagen strands, stabilizing the ensuing triple helix) [Gorres 2009b]; hypoxia-inducible transcription factor + 2-oxoglutarate + O2 -> hypoxia-inducible transcription factor trans-4-hydroxy-L-proline + succinate + CO2 (i.e. HIF, oxygen-dependent hydroxylation of proline residues in the alpha subunit of hypoxia-inducible transcription factor is central to the hypoxic response in animals. Prolyl hydroxylation of HIFalpha increases its binding to the von Hippel-Lindau protein, thus signaling for degradation via the ubiquitin-proteasome system) [Chowdhury 2009]
Natural substrates and products in Homo sapiens: HIF prolyl hydroxylases are related to the collagen prolyl hydroxylases, but form unusually stable complexes with their Fe2+ cofactor and 2-oxoglutarate cosubstrate [Chowdhury 2009]; the heat shock protein 90 (HSP90) co-chaperones p23 and FKBP38 interact via a conserved Pro-Xaa-Leu-Glu motif in these proteins with the N-terminal Myeloid Nervy and DEAF-1 (MYND)-type zinc finger of PHD2 [Song 2013]; prolyl-4-hydroxylase (P4H) is a non-heme iron hydroxylase that regio- and stereospecifically hydroxylates proline residues in a peptide chain into R-4-hydroxyproline. In P4H, a strong aliphatic C-H bond is activated, while thermodynamically much weaker aliphatic C-H groups, that is, at the C3 and C5 positions, are untouched [Timmins 2017]
Substrates and products in Homo sapiens: proline containing peptide + 2-oxoglutarate + O2 -> 4-hydroxyproline containing peptide + succinate + CO2 (no hydroxylation of free proline, minimum sequence required X-Pro-Gly, best substrates are those where Pro precedes Gly, which can be substituted by Ala or beta-alanine. The amino acid preceding Pro can be Pro, Ala, Leu, Arg, Val, Glu, but not Gly or Ser. Additionally the sequence, the conformation and the peptide chain length influence the rate of hydroxylation) [Kivirikko 1980]; proline containing peptide + 2-oxoglutarate + O2 -> 4-hydroxyproline containing peptide + succinate + CO2 (the presence of 2-oxoglutarate is an absolute and highly specific requirement, the formation of 4-hydroxyproline is accompanied by a stoichiometric decarboxylation of 2-oxoglutarate, the oxygen of the hydroxyl group is derived from molecular oxygen, the other atom of the O2 molecule being incorporated into the succinate, the activated form of oxygen is probably superoxide) [Kivirikko 1980, Kivirikko 1987]; (L-Pro-L-Pro-Gly)5 + 2-oxoglutarate + O2 <=> (L-Pro-L-Pro-Gly)5-trans-4-hydroxy-L-proline + succinate + CO2 [Kivirikko 1982, Kivirikko 1989]; (Pro-Pro-Gly)10 + 2-oxoglutarate + O2 -> ? + succinate + CO2 [Kivirikko 1982, Kivirikko 1989, Lamberg 1995, Helaakoski 1995, Annunen 1997, Annunen 1999, Hieta 2003, Kersteen 2004, Neubauer 2005]; (Pro-Pro-Gly)n + 2-oxoglutarate + O2 -> (Pro-4-hydroxy-Pro-Gly)n + succinate + CO2 (n: 1,5,10; product: n: 1,5,10) [Kivirikko 1982, Kivirikko 1989, Gunzler 1988b, Gunzler 1987, Kuutti 1975, Lamberg 1995, Helaakoski 1995, Annunen 1997, Annunen 1999]; proline containing peptide + 2-oxoglutarate + O2 -> 4-hydroxyproline containing peptide + succinate + CO2 [Kivirikko 1982]; protocollagen + 2-oxoglutarate + O2 -> 4-hydroxyproline containing protocollagen + succinate + CO2 [Guzman 1992, Annunen 1997]; L-Pro-L-Pro-Gly + 2-oxoglutarate + O2 <=> L-Pro-L-Pro-Gly-trans-4-hydroxy-L-proline + succinate + CO2 [Kivirikko 1989]; protocollagen type I L-proline+ 2-oxoglutarate + O2 <=> protocollagen type I-trans-4-hydroxy-L-proline + succinate + CO2 [Kivirikko 1989]; procollagen L-proline + 2-oxoglutarate + O2 -> procollagen trans-4-hydroxy-L-proline + succinate + CO2 [Kuutti 1975, Neubauer 2005]; Gly-Val-Pro-Gly-Val + 2-oxoglutarate + O2 -> Gly-Val-4-hydroxyproline-Gly-Val + succinate + CO2 [Annunen 1997]; poly(L-Pro) + 2-oxoglutarate + O2 -> poly(4-hydroxyproline) + succinate + CO2 (MW: 7000 and 44000) [Annunen 1997]
Substrates and products in Homo sapiens: 2-oxoglutarate + O2 + ascorbate -> succinate + dehydroascorbate + CO2 + H2O [Hirsila 2003, Kukkola 2003, Myllyharju 2003]; DALTLLAPAAGDTIISLFG + 2-oxoglutarate + O2 -> DALTLLA-((4R)-4-hydroxy-L-proline)-AAGDTIISLFG + succinate + CO2 [Hirsila 2003]; DLDLEMLAPAIPMDDDFQL + 2-oxoglutarate + O2 -> DLDLEMLA-((4R)-4-hydroxy-L-proline)-AIPMDDDFQL + succinate + CO2 [Hirsila 2003]; DLDLEMLAPAIPMDDDFQLRSFDQ + 2-oxoglutarate + O2 -> DLDLEMLAPAIPMDDDFQLRSFDQ trans-4-hydroxy-L-proline + succinate + CO2 [Hirsila 2003]; DLDLEMLAPGIPMDDDFQL + 2-oxoglutarate + O2 -> DLDLEMLAPGIPMDDDFQL trans-4-hydroxy-L-proline + succinate + CO2 [Hirsila 2003]; DLDLEMLAPYIPMD + 2-oxoglutarate + O2 -> DLDLEMLAPYIPMD trans-4-hydroxy-L-proline + succinate + CO2 [Hirsila 2003]; DLDLEMLAPYIPMDD + 2-oxoglutarate + O2 -> DLDLEMLAPYIPMDD trans-4-hydroxy-L-proline + succinate + CO2 [Hirsila 2003]; DLDLEMLAPYIPMDDDF + 2-oxoglutarate + O2 -> DLDLEMLAPYIPMDDDF trans-4-hydroxy-L-proline + succinate + CO2 [Hirsila 2003]; DLDLEMLAPYIPMDDDFQL + 2-oxoglutarate + O2 -> DLDLEMLAPYIPMDDDFQL trans-4-hydroxy-L-proline + succinate + CO2 [Hirsila 2003]; DLDLEMLAPYIPMDDDFQLRSFDQ + 2-oxoglutarate + O2 -> DLDLEMLAPYIPMDDDFQLRSFDQ trans-4-hydroxy-L-proline + succinate + CO2 [Hirsila 2003]; DLEMLAPYIPMDDDFQL + 2-oxoglutarate + O2 -> DLEMLA-((4R)-4-hydroxy-L-proline)-YIPMDDDFQL + succinate + CO2 [Hirsila 2003]; EMLAPYIPMDDDFQL + 2-oxoglutarate + O2 -> EMLAPYIPMDDDFQL trans-4-hydroxy-L-proline + succinate + CO2 [Hirsila 2003]; LAPYIPMDDDFQL + 2-oxoglutarate + O2 -> LAPYIPMDDDFQL trans-4-hydroxy-L-proline + succinate + CO2 [Hirsila 2003]; (L-Pro-L-Pro-Gly)2 + 2-oxoglutarate + O2 <=> (L-Pro-L-Pro-Gly)2-trans-4-hydroxy-L-proline + succinate + CO2 [Hieta 2003]; (Pro-Pro-Gly)10 L-proline + 2-oxoglutarate + O2 -> (Pro-Pro-Gly)10 trans-4-hydroxy-L-proline + succinate + CO2 [Hieta 2003, Myllyharju 2003, Kersteen 2004]; (Pro-Pro-Gly)2 L-proline + 2-oxoglutarate + O2 -> (Pro-Pro-Gly)2 trans-4-hydroxy-L-proline + succinate + CO2 [Hieta 2003]; procollagen L-proline + 2-oxoglutarate + O2 -> procollagen trans-4-hydroxy-L-proline + succinate + CO2 (acts on -Xaa-Pro-Gly triplets in collagen) [Hieta 2003]; (Pro-Pro-Gly)10 + 2-oxoglutarate + O2 -> trans-4-hydroxy-L-proline (Pro-Pro-Gly)10 + succinate + CO2 [Kukkola 2003]; (L-Pro-L-Pro-Gly)10 + 2-oxoglutarate + O2 <=> (L-Pro-L-Pro-Gly)10-trans-4-hydroxy-L-proline + succinate + CO2 [Myllyharju 2003]; dansyl-Gly-Phe-Pro-Gly-OEt + 2-oxoglutarate + O2 -> dansyl-Gly-Phe-trans-4-hydroxy-L-proline-Gly-OEt + succinate + CO2 [Kersteen 2004]
Substrates and products in Homo sapiens: (GPP)10 + 2-oxoglutarate + O2 -> ? [Li 2005]; hypoxia-inducible factor L-proline + 2-oxoglutarate + O2 -> hypoxia inducible factor trans-4-hydroxy-L-proline + succinate + CO2 [Cervera 2006, Choi 2005]; hypoxia-inducible factor L-proline + 2-oxoglutarate + O2 -> hypoxia-inducible factor trans-4-hydroxy-L-proline + succinate + CO2 [Callapina 2005, Yum 2011]; hypoxia-inducible factor alpha L-proline + 2-oxoglutarate + O2 -> hypoxia-inducible factor alpha trans-4-hydroxy-L-proline + succinate + CO2 (isoform EGLN1 acts upon both the N-and the C-terminal oxygen-dependent degradation domain to target hypoxia-inducible factor alpha for proteasomal degradation) [Villar 2007]; hypoxia-inducible factor alpha L-proline + 2-oxoglutarate + O2 -> hypoxia-inducible factor alpha trans-4-hydroxy-L-proline + succinate + CO2 (isoform EGLN2 acts upon both the N-and the C-terminal oxygen-dependent degradation domain to target hypoxia-inducible factor alpha for proteasomal degradation) [Villar 2007]; hypoxia-inducible factor alpha L-proline + 2-oxoglutarate + O2 -> hypoxia-inducible factor alpha trans-4-hydroxy-L-proline + succinate + CO2 (isoform EGLN3 acts on the N-terminal oxygen-dependent degradation domain) [Villar 2007]; poly(ethylene glycol)-Gly-L-Tyr-(2S)-4-thiaproline-Gly-OCH2CH2OH + 2-oxoglutarate + O2 -> poly(ethylene glycol)-Gly-L-Tyr-L-(2S,4R)-thiaoxoproline-Gly-OCH2CH2OH + ? + CO2 (6% of the activity with L-prolyl peptide substrate) [Gorres 2008]; poly(ethylene glycol)-Gly-L-Tyr-L-(2S,4S)-4-fluoroproline-Gly-OCH2CH2OH + 2-oxoglutarate + O2 -> poly(ethylene glycol)-Gly-L-Tyr-L-(2S)-4-oxoproline-Gly-OCH2CH2OH + ? + CO2 (26% of the activity with L-prolyl peptide substrate) [Gorres 2008]; poly(ethylene glycol)-Gly-L-Tyr-L-Pro-Gly-OCH2CH2OH + 2-oxoglutarate + O2 -> poly(ethylene glycol)-Gly-L-Tyr-L-(2S,4R)-4-hydroxy-Pro-Gly-OCH2CH2OH + succinate + CO2 [Gorres 2008]; hypoxia-induced factor alpha oxygen-dependent degradation domain L-proline + 2-oxoglutarate + O2 -> hypoxia-induced factor alpha oxygen-dependent degradation domain L-4-hydroxyproline + succinate + CO2 (product: in vitro hydroxylation of two proline residues, with preference for C-terminal proline) [Koivunen 2007]; no substrate: prolines in recombinant type I procollagen chains [Koivunen 2007]; (2S,4S)-4-fluoroproline + 2-oxoglutarate + O2 -> (2S)-4-oxoproline + fluoride (development and evaluation of an assay method that continuously and directly detects turnover of the proline-containing substrate. The assay is based on (2S,4S)-4-fluoroproline, a proline analogue that is transformed into (2S)-4-oxoproline and inorganic fluoride by P4H using a fluoride ion-selective electrode for detection) [Gorres 2009a]
Substrates and products in Homo sapiens: PEG-Gly-Tyr-4-fluoroproline-GlyOEt + 2-oxoglutarate + O2 -> ? [Gorres 2009a]; procollagen L-proline + 2-oxoglutarate + O2 -> procollagen trans-(2S,4R)-4-hydroxy-L-proline + succinate + CO2 (prolyl 4-hydroxylase is a nonheme iron dioxygenase that catalyzes the posttranslational hydroxylation of (2S)-Pro residues in protocollagen strands) [Gorres 2009a]; hypoxia-inducible transcription factor + 2-oxoglutarate + O2 -> hypoxia-inducible transcription factor trans-4-hydroxy-L-proline + succinate + CO2 (i.e. HIF) [Myllyharju 2008]; the carboxy group of 2-oxoglutarate is bound by Lys493 in subunit alphaI, substrate and ligand binding structures, overview [Myllyharju 2008]; Argonaute protein + 2-oxoglutarate + O2 -> 4-hydroxyproline-Argonaute protein + succinate + CO2 (i.e. GERp95 or Golgi endoplasmic reticulum protein 95 kDa. Recombinant substrate proteins expressed in HeLa S3 cells. Ago2 is a cytoplasmically exposed, peripheral membrane protein that exists in a protease-resistant complex. Hydroxylation of Pro700, which is important for Ago2 stability, but not of Ago1 or Ago3 stability, identification by mass spectrometric analysis. In vitro, both Ago2 and Ago4 seem to be more efficiently hydroxylated than Ago1 and Ago3 by recombinant human isozyme C-P4H(I)) [Qi 2008]; C-P4H catalyses proline hydroxylation of collagens in the X-Pro-Gly (X-P-G) triplets [Qi 2008]; procollagen L-proline + 2-oxoglutarate + O2 -> procollagen trans-4-hydroxy-L-proline + succinate + CO2 (high stringency for the iron-binding residues in the P4H active site, structure-function relationship, overview) [Gorres 2009b]; hypoxia-inducible transcription factor + 2-oxoglutarate + O2 -> hypoxia-inducible transcription factor trans-4-hydroxy-L-proline + succinate + CO2 (i.e. HIF, the substrate prolyl-residue is bound in a specific conformation and that a significant structural change involving a mobile loop likely occurs concomitant with HIFalpha binding. PHD catalysis involves the mobile region that isolates the hydroxylation site and stabilizes the PHD2-Fe2+-2OG complex. The hydroxylation sites of both NODD and CODD of HIFalpha occur within a conserved LXXLAP motif. In the tPHD2-CODD structure, Leu559CODD, Leu562CODD, and Ala563CODD of the LXXLAP motif form part of the CODD310-helix and make hydrophobic interactions with tPHD2) [Chowdhury 2009]; DALTLLAPAAGDTIISLDYG + 2-oxoglutarate + O2 -> ? (NODD peptide derived from native HIF-1alpha395-414) [Pektas 2013]
Substrates and products in Homo sapiens: DLDLEALAPYIPADDDFQL + 2-oxoglutarate + O2 -> ? (CODD peptide derived from native HIF-1alpha556-574. PHD2 preferred CODD by 20fold over NODD) [Pektas 2013]; biotin-Ahx-DLDLEALAP564YIPADDDFQL + 2-oxoglutarate + O2 -> ? (19mer HIF peptide not containing cysteine is used, in order to rule out an involvement of the cysteine nitrosylation) [Yum 2011]; dansyl-Gly-Phe-Pro-Gly-OEt + 2-oxoglutarate + O2 -> dansyl-Gly-Phe-4-hydroxy-L-Pro-Gly-OEt + succinate + CO2 [Vasta 2013]; procollagen L-proline + 2-oxoglutarate + O2 -> procollagen trans-4-hydroxy-L-proline + succinate + CO2 (the enzyme preferentially recognizes the cis conformation of the prolyl peptide bond) [Vasta 2017]; procollagen L-proline + 2-oxoglutarate + O2 -> procollagen trans-4-hydroxy-L-proline + succinate + CO2 (PxGP (where x is not a proline) is the common motif of proline-rich peptide sequences that bind with high affinity to the enzyme (PSB-II)) [Murthy 2018]

References:
[Pihlajaniemi 1987] Pihlajaniemi, T.; Helaakoski, T.; Tasanen, K.; Myllylä, R.; Huhtala, M.L.; Koivu, J.; Kivirikko, K.I. Molecular cloning of the beta-subunit of human prolyl 4-hydroxylase. This subunit and protein disulfide isomerase are products of the same gene (1987), EMBO J., 6, 643-649.
[Kivirikko 1980] Kivirikko, K.I.; Myllylä, R. The hydroxylation of prolyl and lysyl residues (1980), Enzymol. Post- transl. Modif. Proteins (Freedman, R. B. , Hawkins, H. C. , eds. ) Academic Press, New York, 1, 53-104.
[Kivirikko 1982] Kivirikko, K.I.; Myllylä, R. Posttranslational enzymes in the biosynthesis of collagen: intracellular enzymes (1982), Methods Enzymol., 82, 245-304.
[Guzman 1992] Guzman, N.A.; Ascari, W.Q.; Cutroneo, K.R.; Desnick, R.J. Comparison between avian and human prolyl 4-hydroxylases: studies on the holomeric enzymes and their constituent subunits (1992), J. Cell. Biochem., 48, 172-189.
[Kivirikko 1989] Kivirikko, K.I.; Myllylä, R.; Pihlajaniemi, T. Protein hydroxylation: prolyl 4-hydroxylase, an enzyme with four cosubstrates and a multifunctional subunit (1989), FASEB J., 3, 1609-1617.
[Gunzler 1988a] Gunzler, V.; Brocks, D.; Henke, S.; Myllylä, R.; Geiger, R.; Kivirikko, K.I. Syncatalytic inactivation of prolyl 4-hydroxylase by synthetic peptides containing the unphysiologic amino acid 5-oxaproline (1988), J. Biol. Chem., 263, 19498-19504.
[Gunzler 1988b] Gunzler, V.; Hanauske-Abel, H.M.; Myllylä, R.; Kaska, D.D.; Hanauske, A.; Kivirikko, K.I. Syncatalytic inactivation of prolyl 4-hydroxylase by anthracyclines (1988), Biochem. J., 251, 365-372.
[Gunzler 1987] Gunzler, V.; Hanauske-Abel, H.M.; Myllylä, R.; Mohr, J.; Kivirikko, K.I. Time-dependent inactivation of chick-embryo prolyl 4-hydroxylase by coumalic acid. Evidence for a syncatalytic mechanism (1987), Biochem. J., 242, 163-169.
[Kivirikko 1987] Kivirikko, K.I.; Myllylä, R. Recent developments in posttranslational modification: intracellular processing (1987), Methods Enzymol., 144, 96-114.
[Kuutti 1975] Kuutti, L.R.; Tuderman, L.; Kivirikko, K.I. Human prolyl hydroxylase. Purification, partial characterization and preparation of antiserum to the enzyme (1975), Eur. J. Biochem., 57, 181-188.
[Helaakoski 1989] Helaakoski, T.; Vuori, K.; Myllyla, R.; Kivirikko, K.I.; Pihlajaniemi, T. Molecular cloning of the a-subunit of human prolyl 4-hydroxylase: the complete cDNA-derived amino acid sequence and evidence for alternative splicing of RNA transcripts (1989), Proc. Natl. Acad. Sci. USA, 86, 4392-4396.
[Lamberg 1995] Lamberg, A.; Pihlajaniemi, T.; Kivirikko, K.I. Site-directed mutagenesis of the a subunit of human prolyl 4-hydroxylase. Identification of three histidine residues critical for catalytic activity (1995), J. Biol. Chem., 270, 9926-9931.
[Helaakoski 1995] Helaakoski, T.; Annunen, P.; Vuori, K.; MacNeil, I.A.; Pihlajaniemi, T.; Kivirikko, K.I. Cloning, baculovirus expression, and characterization of a second mouse prolyl 4-hydroxylase a-subunit isoform: formation of an a2b2 tetramer with the protein disulfide-isomerase/b subunit (1995), Proc. Natl. Acad. Sci. USA, 92, 4427-4431.
[Mazzorana 1996] Mazzorana, M.; Snellman, A.; Kivirikko, K.I.; van der Rest, M.; Pihlajaniemi, T. Involvement of prolyl 4-hydroxylase in the assembly of trimeric minicollagen XII. Study in baculovirus expression system (1996), J. Biol. Chem., 271, 29003-29008.
[Annunen 1997] Annunen, P.; Helaakoski, T.; Myllyharju, J.; Veijola, J.; Pihlajaniemi, T.; Kivirikko, K.I. Cloning of the human prolyl 4-hydroxylase a subunit isoform a(II) and characterization of the type II enzyme tetramer. The a(I) and a(II) subunits do not form a mixed a(I)a(II)b2 tetramer (1997), J. Biol. Chem., 272, 17342-17348.
[Annunen 1998] Annunen, P.; Autio-Harmainen, H.; Kivirikko, K.I. The novel type II prolyl 4-hydroxylase is the main enzyme form in chondrocytes and capillary endothelial cells, whereas the type I enzyme predominates in most cells (1998), J. Biol. Chem., 273, 5989-5992.
[Annunen 1999] Annunen, P.; Koivunen, P.; Kivirikko, K.I. Cloning of the a subunit of prolyl 4-hydroxylase from Drosophila and expression and characterization of the corresponding enzyme tetramer with some unique properties (1999), J. Biol. Chem., 274, 6790-6796.
[Franklin 2001] Franklin, T.J.; Morris, W.P.; Edwards, P.N.; Large, M.S.; Stephenson, R. Inhibition of prolyl 4-hydroxylase in vitro and in vivo by members of a novel series of phenanthrolinones (2001), Biochem. J., 353, 333-338.
[ekkala 2003] ekkala, M.; Hieta, R.; Kursula, P.; Kivirikko, K.I.; Wierenga, R.K.; Myllyharju, J. Crystallization of the proline-rich-peptide binding domain of human type I collagen prolyl 4-hydroxylase (2003), Acta Crystallogr. Sect. D, 59, 940-942.
[Nissi 2004] Nissi, R.; Bohling, T.; Autio-Harmainen, H. Immunofluorescence localization of prolyl 4-hydroxylase isoenzymes and type I and II collagens in bone tumours: type I enzyme predominates in osteosarcomas and chondrosarcomas, whereas type II enzyme predominates in their benign counterparts (2004), Acta Histochem., 106, 111-121.
[Tuckerman 2004] Tuckerman, J.R.; Zhao, Y.; Hewitson, K.S.; Tian, Y.M.; Pugh, C.W.; Ratcliffe, P.J.; Mole, D.R. Determination and comparison of specific activity of the HIF-prolyl hydroxylases (2004), FEBS Lett., 576, 145-150.
[Hirsila 2003] Hirsila, M.; Koivunen, P.; Gunzler, V.; Kivirikko, K.I.; Myllyharju, J. Characterization of the human prolyl 4-hydroxylases that modify the hypoxia-inducible factor (2003), J. Biol. Chem., 278, 30772-30780.
[Hieta 2003] Hieta, R.; Kukkola, L.; Permi, P.; Pirilae, P.; Kivirikko, K.I.; Kilpelaeinen, I.; Myllyharju, J. The peptide-substrate-binding domain of human collagen prolyl 4-hydroxylases: backbone assignments, secondary structure, and binding of proline-rich peptides (2003), J. Biol. Chem., 278, 34966-34974.
[Kukkola 2003] Kukkola, L.; Hieta, R.; Kivirikko, K.I.; Myllyharju, J. Identification and characterization of a third human, rat, and mouse collagen prolyl 4-hydroxylase isoenzyme (2003), J. Biol. Chem., 278, 47685-47693.
[Myllyharju 2003] Myllyharju, J. Prolyl 4-hydroxylases, the key enzymes of collagen biosynthesis (2003), Matrix Biol., 22, 15-24.
[Kersteen 2004] Kersteen, E.A.; Higgin, J.J.; Raines, R.T. Production of human prolyl 4-hydroxylase in Escherichia coli (2004), Protein Expr. Purif., 38, 279-291.
[Li 2005] Li, H.C.; Huang, C.C.; Chen, S.F.; Chou, M.Y. Assembly of homotrimeric type XXI minicollagen by coexpression of prolyl 4-hydroxylase in stably transfected Drosophila melanogaster S2 cells (2005), Biochem. Biophys. Res. Commun., 336, 375-385.
[Tian 2006] Tian, Y.M.; Mole, D.R.; Ratcliffe, P.J.; Gleadle, J.M. Characterization of different isoforms of the HIF prolyl hydroxylase PHD1 generated by alternative initiation (2006), Biochem. J., 397, 179-186.
[Cervera 2006] Cervera, A.M.; Apostolova, N.; Luna-Crespo, F.; Sanjuan-Pla, A.; Garcia-Bou, R.; McCreath, K.J. An alternatively spliced transcript of the PHD3 gene retains prolyl hydroxylase activity (2006), Cancer Lett., 233, 131-138.
[Callapina 2005] Callapina, M.; Zhou, J.; Schnitzer, S.; Metzen, E.; Lohr, C.; Deitmer, J.W.; Bruene, B. Nitric oxide reverses desferrioxamine- and hypoxia-evoked HIF-1alpha accumulation--implications for prolyl hydroxylase activity and iron (2005), Exp. Cell Res., 306, 274-284.
[Chen 2006] Chen, L.; Shen, Y.H.; Wang, X.; Wang, J.; Gan, Y.; Chen, N.; Wang, J.; LeMaire, S.A.; Coselli, J.S.; Wang, X.L. Human prolyl-4-hydroxylase alpha(I) transcription is mediated by upstream stimulatory factors (2006), J. Biol. Chem., 281, 10849-10855.
[Neubauer 2007] Neubauer, A.; Soini, J.; Bollok, M.; Zenker, M.; Sandqvist, J.; Myllyharju, J.; Neubauer, P. Fermentation process for tetrameric human collagen prolyl 4-hydroxylase in Escherichia coli: improvement by gene optimisation of the PDI/beta subunit and repeated addition of the inducer anhydrotetracycline (2007), J. Biotechnol., 128, 308-321.
[Neubauer 2005] Neubauer, A.; Neubauer, P.; Myllyharju, J. High-level production of human collagen prolyl 4-hydroxylase in Escherichia coli (2005), Matrix Biol., 24, 59-68.
[Choi 2005] Choi, K.O.; Lee, T.; Lee, N.; Kim, J.H.; Yang, E.G.; Yoon, J.M.; Kim, J.H.; Lee, T.G.; Park, H. Inhibition of the catalytic activity of hypoxia-inducible factor-1alpha-prolyl-hydroxylase 2 by a MYND-type zinc finger (2005), Mol. Pharmacol., 68, 1803-1809.
[Cummins 2006] Cummins, E.P.; Berra, E.; Comerford, K.M.; Ginouves, A.; Fitzgerald, K.T.; Seeballuck, F.; Godson, C.; Nielsen, J.E.; Moynagh, P.; Pouyssegur, J.; Taylor, C.T. Prolyl hydroxylase-1 negatively regulates IkappaB kinase-beta, giving insight into hypoxia-induced NFkappaB activity (2006), Proc. Natl. Acad. Sci. USA, 103, 18154-18159.
[McDonough 2006] McDonough, M.A.; Li, V.; Flashman, E.; Chowdhury, R.; Mohr, C.; Lienard, B.M.; Zondlo, J.; Oldham, N.J.; Clifton, I.J.; Lewis, J.; McNeill, L.A.; Kurzeja, R.J.; Hewitson, K.S.; Yang, E.; Jordan, S.; Syed, R.S.; Schofield, C.J. Cellular oxygen sensing: Crystal structure of hypoxia-inducible factor prolyl hydroxylase (PHD2) (2006), Proc. Natl. Acad. Sci. USA, 103, 9814-9819.
[Meng 2007] Meng, L.; Huang, M.; Ye, X.; Fan, M.; Bian, Z. Increased expression of collagen prolyl 4-hydroxylases in Chinese patients with hereditary gingival fibromatosis (2007), Arch. Oral Biol., 52, 1209-1214.
[Villar 2007] Villar, D.; Vara-Vega, A.; Landazuri, M.O.; Del Peso, L. Identification of a region on hypoxia-inducible-factor prolyl 4-hydroxylases that determines their specificity for the oxygen degradation domains (2007), Biochem. J., 408, 231-240.
[Gorres 2008] Gorres, K.L.; Edupuganti, R.; Krow, G.R.; Raines, R.T. Conformational preferences of substrates for human prolyl 4-hydroxylase (2008), Biochemistry, 47, 9447-9455.
[Zhang 2008] Zhang, C.; Zhang, M.; Shen, Y.H.; Burks, J.K.; Li, X.; LeMaire, S.A.; Yoshimura, K.; Aoki, H.; Matsuzaki, M.; An, F.; Engler, D.A.; Matsunami, R.K.; Coselli, J.S.; Zhang, Y.; Wang, X.L. Role of NonO-histone interaction in TNFalpha-suppressed prolyl-4-hydroxylase alpha 1 (2008), Biochim. Biophys. Acta, 1783, 1517-1528.
[Koivunen 2007] Koivunen, P.; Tiainen, P.; Hyvaerinen, J.; Williams, K.E.; Sormunen, R.; Klaus, S.J.; Kivirikko, K.I.; Myllyharju, J. An endoplasmic reticulum transmembrane prolyl 4-hydroxylase is induced by hypoxia and acts on hypoxia-inducible factor alpha (2007), J. Biol. Chem., 282, 30544-30552.
[Gorres 2009a] Gorres, K.L.; Raines, R.T. Direct and continuous assay for prolyl 4-hydroxylase (2009), Anal. Biochem., 386, 181-185.
[Myllyharju 2008] Myllyharju, J. Prolyl 4-hydroxylases, key enzymes in the synthesis of collagens and regulation of the response to hypoxia, and their roles as treatment targets (2008), Ann. Med., 40, 402-417.
[Stein 2009] Stein, H.; Wilensky, M.; Tsafrir, Y.; Rosenthal, M.; Amir, R.; Avraham, T.; Ofir, K.; Dgany, O.; Yayon, A.; Shoseyov, O. Production of bioactive, post-translationally modified, heterotrimeric, human recombinant type-I collagen in transgenic tobacco (2009), Biomacromolecules, 10, 2640-2645.
[Qi 2008] Qi, H.H.; Ongusaha, P.P.; Myllyharju, J.; Cheng, D.; Pakkanen, O.; Shi, Y.; Lee, S.W.; Peng, J.; Shi, Y. Prolyl 4-hydroxylation regulates Argonaute 2 stability (2008), Nature, 455, 421-424.
[Gorres 2009b] Gorres, K.L.; Pua, K.H.; Raines, R.T. Stringency of the 2-His-1-Asp active-site motif in prolyl 4-hydroxylase (2009), PLoS ONE, 4, e7635.
[Chowdhury 2009] Chowdhury, R.; McDonough, M.A.; Mecinovic, J.; Loenarz, C.; Flashman, E.; Hewitson, K.S.; Domene, C.; Schofield, C.J. Structural basis for binding of hypoxia-inducible factor to the oxygen-sensing prolyl hydroxylases (2009), Structure, 17, 981-989.
[Xue 2010] Xue, J.; Li, X.; Jiao, S.; Wei, Y.; Wu, G.; Fang, J. Prolyl hydroxylase-3 is down-regulated in colorectal cancer cells and inhibits IKKbeta independent of hydroxylase activity (2010), Gastroenterology, 138, 606-615.
[Vogel 2010] Vogel, S.; Wottawa, M.; Farhat, K.; Zieseniss, A.; Schnelle, M.; Le-Huu, S.; von Ahlen, M.; Malz, C.; Camenisch, G.; Katschinski, D.M. Prolyl hydroxylase domain (PHD) 2 affects cell migration and F-actin formation via RhoA/rho-associated kinase-dependent cofilin phosphorylation (2010), J. Biol. Chem., 285, 33756-33763.
[Tennant 2010] Tennant, D.A.; Gottlieb, E. HIF prolyl hydroxylase-3 mediates alpha-ketoglutarate-induced apoptosis and tumor suppression (2010), J. Mol. Med., 88, 839-849.
[Spinella 2010] Spinella, F.; Rosano, L.; Del Duca, M.; Di Castro, V.; Nicotra, M.R.; Natali, P.G.; Bagnato, A. Endothelin-1 inhibits prolyl hydroxylase domain 2 to activate hypoxia-inducible factor-1alpha in melanoma cells (2010), PLoS ONE, 5, e11241.
[Pektas 2013] Pektas, S.; Knapp, M.J. Substrate preference of the HIF-prolyl hydroxylase-2 (PHD2) and substrate-induced conformational change (2013), J. Inorg. Biochem., 126, 55-60.
[Yum 2011] Yum, S.; Choi, J.; Hong, S.; Park, M.H.; Lee, J.; Ha, N.C.; Jung, Y. Hyperoxia attenuates the inhibitory effect of nitric oxide donors on HIF prolyl-4-hydroxylase-2: Implication on discriminative effect of nitric oxide on HIF prolyl-4-hydroxylase-2 and collagen prolyl-4-hydroxylase (2011), Biochem. Pharmacol., 82, 485-490.
[Vasta 2013] Vasta, J.D.; Higgin, J.J.; Kersteen, E.A.; Raines, R.T. Bioavailable affinity label for collagen prolyl 4-hydroxylase (2013), Bioorg. Med. Chem., 21, 3597-3601.
[Song 2013] Song, D.; Li, L.S.; Heaton-Johnson, K.J.; Arsenault, P.R.; Master, S.R.; Lee, F.S. Prolyl hydroxylase domain protein 2 (PHD2) binds a Pro-Xaa-Leu-Glu motif, linking it to the heat shock protein 90 pathway (2013), J. Biol. Chem., 288, 9662-9674.
[Duran 2013] Duran, R.V.; MacKenzie, E.D.; Boulahbel, H.; Frezza, C.; Heiserich, L.; Tardito, S.; Bussolati, O.; Rocha, S.; Hall, M.N.; Gottlieb, E. HIF-independent role of prolyl hydroxylases in the cellular response to amino acids (2013), Oncogene, 32, 4549-4556.
[Xiong 2014] Xiong, G.; Deng, L.; Zhu, J.; Rychahou, P.G.; Xu, R. Prolyl-4-hydroxylase alpha subunit 2 promotes breast cancer progression and metastasis by regulating collagen deposition (2014), BMC Cancer, 14, 1-1 .
[Liu 2015] Liu, X.; Huang, X.; Chen, L.; Zhang, Y.; Li, M.; Wang, L.; Ge, C.; Wang, H.; Zhang, M. Mechanical stretch promotes matrix metalloproteinase-2 and prolyl-4-hydroxylase alpha1 production in human aortic smooth muscle cells via Akt-p38 MAPK-JNK signaling (2015), Int. J. Biochem. Cell Biol., 62, 15-23 .
[Timmins 2017] Timmins, A.; Saint-Andre, M.; de Visser, S.P. Understanding how prolyl-4-hydroxylase structure steers a ferryl oxidant toward scission of a strong C-H bond (2017), J. Am. Chem. Soc., 139, 9855-9866 .
[Shi 2021] Shi, R.; Gao, S.; Zhang, J.; Xu, J.; Graham, L.; Yang, X.; Li, C. Collagen prolyl 4-hydroxylases modify tumor progression (2021), Acta Biochim. Biophys. Sin. (Shanghai), 53, 805-814 .
[Vasta 2017] Vasta, J.D.; Choudhary, A.; Jensen, K.H.; McGrath, N.A.; Raines, R.T. Prolyl 4-hydroxylase substrate isosteres in which an (E)- or (Z)-alkene replaces the prolyl peptide bond (2017), Biochemistry, 56, 219-227 .
[Vasta 2018] Vasta, J.D.; Raines, R.T. Collagen prolyl 4-hydroxylase as a therapeutic target (2018), J. Med. Chem., 61, 10403-10411 .
[Xiong 2018] Xiong, G.; Stewart, R.L.; Chen, J.; Gao, T.; Scott, T.L.; Samayoa, L.M.; OConnor, K.; Lane, A.N.; Xu, R. Collagen prolyl 4-hydroxylase 1 is essential for HIF-1alpha stabilization and TNBC chemoresistance (2018), Nat. Commun., 9, 4456 .
[Murthy 2018] Murthy, A.V.; Sulu, R.; Koski, M.K.; Tu, H.; Anantharajan, J.; Sah-Teli, S.K.; Myllyharju, J.; Wierenga, R.K. Structural enzymology binding studies of the peptide-substrate-binding domain of human collagen prolyl 4-hydroxylase (type-II) High affinity peptides have a PxGP sequence motif (2018), Protein Sci., 27, 1692-1703 .